# MAP1LC3B2
Organism: Homo sapiens
Identifier: A6NCE7
Protein name: Microtubule-associated protein 1 light chain 3 beta 2

Regulation collected from pathway and interaction resources:
1. AR (Androgen receptor) regulates transcription of MAP1LC3B2 [HTRIdb; PMID 20610535]
2. FOXP3 (Forkhead box protein P3) regulates transcription of MAP1LC3B2 [HTRIdb; PMID 20554955]
3. hsa-miR-30a-3p targets the mRNA of MAP1LC3B2 [ncRDeathDB; PMID 18668040]
4. hsa-miR-30a-5p targets the mRNA of MAP1LC3B2 [ncRDeathDB; PMID 18668040]

Intercellular roles and location: intracellular